Pathway: tetrahydrofolate interconversion
Organism: Xanthomonas campestris pv. campestris (strain B100)

Class: One-carbon metabolism

Member: Bifunctional protein FolD, gene folD (xcc-b100_1995), UniProt B0RSB3, EC 1.5.1.5, 3.5.4.9
  (6R)-5,10-methylene-5,6,7,8-tetrahydrofolate + NADP(+) = (6R)-5,10-methenyltetrahydrofolate + NADPH [RHEA:22812]
  (6R)-5,10-methenyltetrahydrofolate + H2O = (6R)-10-formyltetrahydrofolate + H(+) [RHEA:23700]
  Evidence for the pathway: by sequence model
Member: Serine hydroxymethyltransferase, gene glyA (xcc-b100_3667), UniProt B0RVE1, EC 2.1.2.1
  (6R)-5,10-methylene-5,6,7,8-tetrahydrofolate + glycine + H2O = (6S)-5,6,7,8-tetrahydrofolate + L-serine [RHEA:15481]
  Cofactors: pyridoxal 5'-phosphate
  Location: Cytoplasm
  Function: Catalyzes the reversible interconversion of serine and glycine with tetrahydrofolate (THF) serving as the one-carbon carrier. This reaction serves as the major source of one-carbon groups required for the biosynthesis of purines, thymidylate, methionine, and other important biomolecules. Also exhibits THF-independent aldolase activity toward beta-hydroxyamino acids, producing glycine and aldehydes, via a retro-aldol mechanism.
  Evidence for the pathway: by sequence model
